Necrotizing Enterocolitis: LPS/TLR4-Induced Crosstalk Between Canonical TGFB/Wnt/Beta-Catenin Pathways and PPARG
Necrotizing Enterocolitis: LPS/TLR4-Induced Crosstalk Between Canonical TGF-β/Wnt/β-Catenin Pathways and PPARγ. Alexia Gomart, et al. Front Pediatr. 2021;9:713344. PMC8547806, F2

Schema of canonical Wnt/β-catenin, TGF-β, SMAD pathways and PPARγ in Wnt “on state.” In canonical Wnt signaling “on state,” TGF-β1 binds the type 2 TGF-βR2 receptor (TGF-βR2), Thus, TGF-βR2 recruits the type 1 TGF-βR1 receptor (TGF-βR1). This induces the formation of a heterotetramer that phosphorylates Smad. The Smad complex then translocates to the nucleus and regulates the transcription of Smad target genes. Smad7 in turn inhibits the TGF-βR1-R2 receptors. The PI3K-Akt pathway is a non-Smad signaling which is activated by TGF signaling and which induces phosphorylation of GSK-3β. PPARγ inhibits PI3KAkt and the β-catenin/TCF-LEF-induced activation of WNT target genes. APC, adenomatous polyposis coli; DSH, Disheveled; FZD, Frizzled; GSK-3β, glycogen synthase kinase-3β; LRP5/6, low-density lipoprotein receptor-related protein 5/6; PPARγ, peroxisome proliferator-activated receptor gamma; PI3K, phosphatidylinositol 3-kinase; Akt, Akt/Protein Kinase B; TCF/LEF, T-cell factor/lymphoid enhancer factor; TGF, Transforming Growth Factor; SBE, Smad binding element; EGFR, Epidermal growth factor receptor.

Candidate Homo sapiens genes, from OCR of the figure and alias matching: EGF, APC, CTNNB1, MB
Candidate Mus musculus genes, from OCR of the figure and alias matching: Egf, Smad7, Smad4, Smad2, Smad3, Apc, Ctnnb1, Mb
